Organism: Homo sapiens

Regulation collected from pathway and interaction resources:
1. NFATC3 (Nuclear factor of activated T-cells, cytoplasmic 3) induces transcription of [this gene product] [TransmiR; PMID 21102440]

Target: hsa-miR-199b-5p
Identifier: MIMAT0000263